Caption: miR-720 regulates insulin secretion by targeting the Rab35/PI3K/AKT/mTOR signaling pathway.
Paper: miR-720 Regulates Insulin Secretion by Targeting Rab35. Chunting Lu, et al. Biomed Res Int. 2021;2021:6662612. PMC8046542, F6
Pathway figure: miR-720 regulates insulin secretion by targeting the Rab35/PI3K/AKT/mTOR signaling pathway
